MNXR183896: tRNA-uridine 2-sulfurtransferase

Reaction: diphosphate + a 2-thiouridine34 in tRNA + AMP + N-Alkylglycine = thiocarboxyglycine residue + a uridine34 in tRNA + ATP + H2O
Not balanced or not checked.
Compounds:
- diphosphate (MNXM11; chebi:33019), HO7P2, charge -3, SMILES [H]OP(=O)([O-])OP(=O)([O-])[O-]
- a 2-thiouridine34 in tRNA (MNXM22213; metacycM:tRNA-2-thiouridine34), C9H10N2O11P2S*2, charge -2, SMILES [*]OP(=O)([O-])OC[C@H]1O[C@@H](N2C=CC(=O)NC2=S)[C@H](O)[C@@H]1OP(=O)([O-])O[*]
- AMP (MNXM728294; chebi:456215), C10H12N5O7P, charge -2, SMILES NC1=NC=NC2=C1N=CN2[C@@H]1O[C@H](COP(=O)([O-])[O-])[C@@H](O)[C@H]1O
- N-Alkylglycine (MNXM728582; seedM:cpd27582), C2H4NO2*, charge 0, SMILES [*][NH2+]CC(=O)[O-]
- thiocarboxyglycine residue (MNXM147324; chebi:83150), C2H3NOS*, charge -1, SMILES [*]NCC(=O)[S-]
- a uridine34 in tRNA (MNXM22235; metacycM:tRNA-uridine34), C9H10N2O12P2*2, charge -2, SMILES [*]OP(=O)([O-])OC[C@H]1O[C@@H](N2C=CC(=O)NC2=O)[C@H](O)[C@@H]1OP(=O)([O-])O[*]
- ATP (MNXM3; chebi:30616), C10H12N5O13P3, charge -4, SMILES NC1=NC=NC2=C1N=CN2[C@@H]1O[C@H](COP(=O)([O-])OP(=O)([O-])OP(=O)([O-])[O-])[C@@H](O)[C@H]1O
- H2O (WATER; mnx:WATER), H2O, charge 0, SMILES [H]O[H]
EC numbers: 2.8.1.13 (tRNA-uridine 2-sulfurtransferase)

The same reaction in each source database:
- ModelSEED rxn41177: H2O + ATP + tRNA-uridine34 + SAMP-C-Terminal-thiol = PPi + AMP + 2 H+ + N-Alkylglycine + tRNA-2-thiouridine34
